Biosynthesis of sorangibactin B, sorangibactin C (biosynthesis intermediate), sorangibactin A, sorangibactin D (biosynthesis intermediate) in Sorangiineae MSr11367

Organism: Sorangiineae MSr11367 (NCBI taxon 2741070)
Biosynthetic class: NRPS, Type II (thioesterases srbD (Type I); release by other (The unusual thioesterase (TE) domain is proposed to select homocysteine or methionine for offloading involving an intramolecular γ-thiolactone formation.) [doi:10.1021/acschembio.3c00063])
Locus: OQ368584, positions 1-31678. Evidence linking the locus to the compound: Heterologous expression [doi:10.1021/acschembio.3c00063]
Annotation: completeness complete, quality questionable, entry pending.

Compounds
- sorangibactin B: C22H28N4O5S3, 522.1222 Da; SMILES OC1=C(C2=NC(C3SCC(C4N(C)C(C(NC(CCS)C(O)=O)=O)CS4)N3C)=CO2)C=CC=C1; structure evidence: NMR [doi:10.1021/acschembio.3c00063]; MS/MS [doi:10.1021/acschembio.3c00063]
- sorangibactin C (biosynthesis intermediate): C22H28N4O4S3, 508.1273 Da; SMILES OC1=C(C2=NC(C3SCC(C4N(C)C(C(NC5C(SCC5)=O)=O)CS4)N3C)CO2)C=CC=C1; structure evidence: MS/MS [doi:10.1021/acschembio.3c00063]
- sorangibactin A: C22H26N4O4S3, 506.1116 Da; SMILES OC1=C(C=CC=C1)C2=NC(C3SCC(N3C)C4N(C(CS4)C(NC5C(SCC5)=O)=O)C)=CO2; bioactivity: Cytotoxicity (tested, not observed), Antibiotic (antibacterial) (tested, not observed), Antifungal (tested, not observed); structure evidence: NMR [doi:10.1021/acschembio.3c00063]; MS/MS [doi:10.1021/acschembio.3c00063]
- sorangibactin D (biosynthesis intermediate): C16H13N3O4S2, 375.0347 Da; SMILES OC1=C(C2=NC(C3=NC(C4=NC(C(O)=O)CS4)CS3)=CO2)C=CC=C1; structure evidence: MS/MS [doi:10.1021/acschembio.3c00063]

Genes, in cluster order
- srbP (WFP21080.1; 1129 aa, - strand): SrbP
- srbO (WFP21079.1; 296 aa, - strand): SrbO. predicted role: transport
- srbN (WFP21078.1; 406 aa, - strand): SrbN
- srbM (WFP21077.1; 674 aa, - strand): SrbM. predicted role: transport
- srbL (WFP21076.1; 189 aa, - strand): SrbL
- srbA (WFP21065.1; 316 aa, + strand): SrbA. predicted role: biosynthetic, additional; domains Abhydrolase_6, PF00561
- srbB (WFP21064.1; 471 aa, + strand): SrbB. predicted role: biosynthetic; domains SalSyn
- srbC (WFP21066.1; 2145 aa, + strand): SrbC. predicted role: biosynthetic; domain order PP-binding - Heterocyclization - AMP-binding - PCP - Heterocyclization - AMP-binding - PCP
- srbD (WFP21067.1; 1813 aa, + strand): SrbD. predicted role: biosynthetic; domain order Heterocyclization - AMP-binding - cMT - PCP - Thioesterase
- srbE (WFP21068.1; 370 aa, + strand): SrbE
- srbF (WFP21069.1; 481 aa, + strand): SrbF. predicted role: other
- srbG (WFP21070.1; 515 aa, + strand): SrbG. domain order cMT
- srbH (WFP21071.1; 393 aa, + strand): SrbH. predicted role: biosynthetic, additional; domains p450
- srbI (WFP21072.1; 357 aa, + strand): SrbI. predicted role: other
- srbJ (WFP21073.1; 236 aa, + strand): SrbJ
- srbK (WFP21074.1; 537 aa, + strand): SrbK. predicted role: biosynthetic, additional; domain order AMP-binding
- srbR (WFP21075.1; 92 aa, - strand): SrbR

References: doi:10.1021/acschembio.3c00063